uncharacterized protein
KEGG ortholog K09129

## Genes in model organisms
  Mycobacterium tuberculosis H37Rv: Rv3735
